Reaction: C00065_biomass (MNXM496844) + a tRNAser (MNXM91028) = L-Seryl-tRNA(Ser) (MNXM741353)
Not balanced or not checked.
Compounds:
- C00065_biomass (MNXM496844; seedM:cpd29877)
- a tRNAser (MNXM91028; metacycM:SER-tRNAs), C28H34N11O21P3*, charge -3, SMILES [*]OP(=O)([O-])OC[C@H]1O[C@@H](N2C=CC(N)=NC2=O)[C@H](O)[C@@H]1OP(=O)([O-])OC[C@H]1O[C@@H](N2C=CC(N)=NC2=O)[C@H](O)[C@@H]1OP(=O)([O-])OC[C@H]1O[C@@H](N2C=NC3=C(N)N=CN=C32)[C@H](O)[C@@H]1O
- L-Seryl-tRNA(Ser) (MNXM741353; seedM:cpd12132)

The same reaction in each source database:
- ModelSEED: L-Seryl-tRNA(Ser) = tRNA(Ser) + C00065_biomass

Names: Bc10

Source identifiers: ModelSEED rxn31609
MetaNetX MNXR179924
